Organism: Homo sapiens

Regulation collected from pathway and interaction resources:
- HIF1A (Hypoxia-inducible factor 1-alpha) regulates transcription of [this gene product] [HTRIdb; PMID 19828020]

Intercellular roles and location: intracellular

Target: GRTP1
Identifier: Q5TC63
Protein name: Growth hormone-regulated TBC protein 1